hydroxyacid-oxoacid transhydrogenase
EC 1.1.99.24
Class: Oxidoreductases > Acting on the CH-OH group of donors > With unknown physiological acceptors
Systematic name: (S)-3-hydroxybutanoate:2-oxoglutarate oxidoreductase
Also called: transhydrogenase, hydroxy acid-oxo acid

Reaction
- (S)-3-hydroxybutanoate + 2-oxoglutarate = acetoacetate + (R)-2-hydroxyglutarate

Reactions in KEGG
- (S)-3-Hydroxybutanoate + 2-Oxoglutarate <=> Acetoacetate + (R)-2-Hydroxyglutarate (R03225)

Substrates
- (S)-3-hydroxybutanoate; 2-oxoglutarate

Products
- acetoacetate; (R)-2-hydroxyglutarate

Comment
- 4-Hydroxybutanoate and (R)-2-hydroxyglutarate can also act as donors; 4-oxobutanoate can also act as acceptor.

Orthologs
- hydroxyacid-oxoacid transhydrogenase (ADHFE1, K11173): human ADHFE1

History
- EC 1.1.99.24 created 1992

References
- Kaufman EE et al. Isolation and characterization of a hydroxyacid-oxoacid transhydrogenase from rat kidney mitochondria. J Biol Chem 263:16872-9 (1988) PMID:3182820
